Curated chemical-gene interactions, Comparative Toxicogenomics Database
Organism: Canis lupus familiaris

Effects on cell and tissue processes:
- [lenperone co-treated with the compound] results in increased regulation of blood pressure, in Cardiovascular System (PMID 2959181)
- the compound inhibits the reaction [[Hydromorphone co-treated with Diazepam] results in decreased regulation of heart rate], in Cardiovascular System (PMID 16111163)
- the compound inhibits the reaction [Medetomidine results in decreased regulation of heart rate], in Cardiovascular System (PMID 1684074)
- the compound results in increased regulation of heart rate, in Heart (PMID 6696128)

Compound: Glycopyrrolate (MeSH D006024)
